Regulon: AZL_a08610 regulon
Species: Azospirillum sp. B510
Database: RegPrecise 3
Biological process: Sugar utilization
Regulator family: LacI
Regulator locus tag: AZL_a08610
Regulog: AZL_a08610 - Rhodospirillales
Regulator type: Transcription factor
Regulation mode: repressor
Size: 5 genes in 2 operons
Method: comparative genomics reconstruction; positions are relative to the first gene's start codon

Regulated operons:
Operon AZL_a08610
  Sites: CGATGTAAGCGCTTACATAG at -114 (score 6.3); ATATGTAACCGCTTTCAAAA at -47 (score 5)
  AZL_a08610: Transcriptional regulator, LacI family
Operon dctP-dapA-dctQ-dctM
  Sites: TTTTGAAAGCGGTTACATAT at -174 (score 5); CTATGTAAGCGCTTACATCG at -107 (score 6.3)
  dctP (AZL_a08600): C4-dicarboxylate ABC transporter, periplasmic component
  dapA (AZL_a08590): dihydrodipicolinate synthase
  dctQ (AZL_a08580): C4-dicarboxylate ABC transporter, small permease component
  dctM (AZL_a08570): C4-dicarboxylate ABC transporter, large permease component
